Candidate Homo sapiens genes, from OCR of the figure and alias matching: SMC3, RAD21, SMAD2, SMAD3, MDM2, SKP2, PCNA, CDK4, CDK2, CDK7, APC, CD7, ORC2, ORC6, HJV, AAR2, RGMA, BMP2, IFNG, DAXX, RHOA, BAMBI, FST, NODAL, PITX2

Caption: (a) Cell cycle and (b) TGF-beta-signaling pathway regulated by the E2F alteration in brain and CNS cancer.
Paper: Expression, Prognosis, and Immune Infiltrates Analyses of E2Fs in Human Brain and CNS Cancer. Pan Liao, et al. Biomed Res Int. 2020;2020:6281635. PMC7755476, F11
Pathway figure: Cell cycle and (b) TGF-beta-signaling pathway regulated by the E2F alteration in brain and CNS cancer
